Gpihbp1, glycosylphosphatidylinositol anchored high density lipoprotein binding protein 1 (Rattus norvegicus)

Lipid-related gene in the LIPID MAPS Proteome Database (LMP013183). Gene ID 300027. UniProt D3ZZL5.

Synonyms: RGD1564237;
Alternate names: glycosylphosphatidylinositol-anchored high density lipoprotein-binding protein 1; GPI-anchored HDL-binding protein 1;
Map Location: 7q34
GO function: chylomicron binding (IEA); high-density lipoprotein particle binding (IEA); protein transmembrane transporter activity (IEA)
GO process: cholesterol homeostasis (IEA); intracellular protein transport (IEA); lipid transport (IEA); positive regulation of chylomicron remnant clearance (IEA); positive regulation of lipoprotein lipase activity (IEA); protein import (IEA); protein localization to cell surface (IEA); protein stabilization (IEA); transcytosis (IEA); triglyceride homeostasis (IEA)
GO component: anchored component of plasma membrane (IEA); apical plasma membrane (IEA); basolateral plasma membrane (IEA); external side of plasma membrane (IEA)
Domains: CD59 antigen; CD59 antigen, conserved site; Ly-6 antigen / uPA receptor -like